Na+ (cpd00971) in ModelSEED biochemistry

formula Na, charge 1, mass 23.0; SMILES [Na+]; InChIKey FKNQFGJONOIPTF-UHFFFAOYSA-N

Synonyms: Na(+); Na(2+); NaI; SODIUM ION; Sodium; Sodium cation; Sodium ion; Sodium(1+)

KEGG C01330; MetaCyc NA+; ChEBI 29101; BiGG na1

Formed in:
- L-Malate [outside] + Na+ [outside] <=> L-Malate [inside] + Na+ [inside] (rxn05207)
- H+ [inside] + L-Malate [inside] + D-Lactate [outside] + Na+ [outside] <=> H+ [outside] + L-Malate [outside] + D-Lactate [inside] + Na+ [inside] (rxn05208)
- H+ [inside] + Na+ [outside] <=> H+ [outside] + Na+ [inside] (rxn05209)
- Phosphate [outside] + Na+ [outside] <=> Phosphate [inside] + Na+ [inside] (rxn05210)
- L-Alanine [outside] + Na+ [outside] <=> L-Alanine [inside] + Na+ [inside] (rxn05215)
- L-Glutamine [outside] + Na+ [outside] <=> L-Glutamine [inside] + Na+ [inside] (rxn05216)
- L-Proline [outside] + Na+ [outside] <=> L-Proline [inside] + Na+ [inside] (rxn05221)
- L-Leucine [outside] + Na+ [outside] <=> L-Leucine [inside] + Na+ [inside] (rxn05240)
- L-Isoleucine [outside] + Na+ [outside] <=> L-Isoleucine [inside] + Na+ [inside] (rxn05241)
- L-Valine [outside] + Na+ [outside] <=> L-Valine [inside] + Na+ [inside] (rxn05242)
- L-Glutamate [outside] + Na+ [outside] <=> L-Glutamate [inside] + Na+ [inside] (rxn05298)
- Phosphate [outside] + 3 Na+ [outside] <=> Phosphate [inside] + 3 Na+ [inside] (rxn05313, EC 2.A.58.-.-)
- Na+ [outside] + Bile acid [outside] <=> Na+ [inside] + Bile acid [inside] (rxn05510, EC 2.A.28.-.-)
- 2 H+ [outside] + L-Malate [outside] + L-Lactate [inside] + Na+ [inside] <=> 2 H+ [inside] + L-Malate [inside] + L-Lactate [outside] + Na+ [outside] (rxn05604)
- H2O [inside] + ATP [inside] + Na+ [inside] => ADP [inside] + Phosphate [inside] + H+ [inside] + Na+ [outside] (rxn05622, EC 3.6.3.7, 7.2.2.1)
- Acetate [outside] + Na+ [outside] <=> Acetate [inside] + Na+ [inside] (rxn08062)
- Ca2+ [inside] + Na+ [outside] <=> Ca2+ [outside] + Na+ [inside] (rxn08188)
- Glycolate [outside] + Na+ [outside] <=> Glycolate [inside] + Na+ [inside] (rxn08652)
- Glycine [outside] + Na+ [outside] <=> Glycine [inside] + Na+ [inside] (rxn08661)
- L-Inositol [outside] + Na+ [outside] <=> L-Inositol [inside] + Na+ [inside] (rxn08752)
- 3 H+ [outside] + 2 Na+ [inside] <=> 3 H+ [inside] + 2 Na+ [outside] (rxn08982)
- 2 H+ [outside] + Na+ [inside] <=> 2 H+ [inside] + Na+ [outside] (rxn08983)
- Na+ [inside] <=> Na+ [outside] (rxn08985)
- PAN [outside] + Na+ [outside] <=> PAN [inside] + Na+ [inside] (rxn09165)
- Propionate [outside] + Na+ [outside] <=> Propionate [inside] + Na+ [inside] (rxn09171)
- L-Serine [outside] + Na+ [outside] <=> L-Serine [inside] + Na+ [inside] (rxn09247)
- L-Threonine [outside] + Na+ [outside] <=> L-Threonine [inside] + Na+ [inside] (rxn09306)
- 1.7 Na+ [inside] + CoM [inside] + N5-methyl-tetrahydrosarcinapterin [inside] <=> 1.7 Na+ [outside] + Methyl CoM [inside] + tetrahydrosarcinapterin [inside] (rxn10576)
- H2O [inside] + ATP [inside] + K+ [outside] + Na+ [inside] <=> ADP [inside] + Phosphate [inside] + H+ [inside] + K+ [inside] + Na+ [outside] (rxn10578)
- K+ [inside] + Na+ [outside] <=> K+ [outside] + Na+ [inside] (rxn10820)
- Cytidine [outside] + Na+ [outside] <=> Cytidine [inside] + Na+ [inside] (rxn10857)
- Thymidine [outside] + Na+ [outside] <=> Thymidine [inside] + Na+ [inside] (rxn10892)
- Uridine [outside] + Na+ [outside] <=> Uridine [inside] + Na+ [inside] (rxn10895)
- L-Glutamate [outside] + H+ [outside] + Na+ [outside] <=> L-Glutamate [inside] + H+ [inside] + Na+ [inside] (rxn11102)
- 2 H+ [outside] + L-Malate [outside] + Na+ [inside] + Lactate [inside] <=> 2 H+ [inside] + L-Malate [inside] + Na+ [outside] + Lactate [outside] (rxn11137)
- Malonate [outside] + Na+ [outside] <=> Malonate [inside] + Na+ [inside] (rxn12432)
- H+ [inside] + Na+ [third compartment] <=> H+ [outside] + Na+ [inside] (rxn12448)
- PACT [outside] + Na+ [outside] <=> PACT [inside] + Na+ [inside] (rxn12775)
- H2CO3 [outside] + Na+ [outside] <=> H2CO3 [inside] + Na+ [inside] (rxn12800)
- Sulfate [outside] + 2 Na+ [outside] <=> Sulfate [inside] + 2 Na+ [inside] (rxn12811)
- D-Alanine [outside] + Na+ [outside] <=> D-Alanine [inside] + Na+ [inside] (rxn13660)
- NADH [inside] + H+ [inside] + 2 Na+ [inside] + Ubiquinone-8 [inside] => NAD [inside] + 2 Na+ [outside] + Ubiquinol-8 [inside] (rxn13753)
- H2O [inside] + ATP [inside] + 2 K+ [outside] + 3 Na+ [inside] <=> ADP [inside] + Phosphate [inside] + H+ [inside] + 2 K+ [inside] + 3 Na+ [outside] (rxn18910, EC 3.6.3.9, 7.2.2.l)
- Choline [outside] + Na+ [outside] <=> Choline [inside] + Na+ [inside] (rxn19034)
- H+ [inside] + Na+ [inside] + Carboxylated-Biotinylated-MadF-Proteins [inside] <=> CO2 [inside] + Na+ [outside] + Biotinylated-MadF-Proteins [inside] (rxn25832, EC 4.3.99.2, 7.2.4.1)
- NADH [inside] + H+ [inside] + Na+ [inside] + Ubiquinones [inside] <=> NAD [inside] + Na+ [outside] + Ubiquinols [inside] (rxn27363, EC 1.6.5.8, 7.2.1.1)
- Na+ [outside] + 2,3-Dioxo-L-gulonate [outside] <=> Na+ [inside] + 2,3-Dioxo-L-gulonate [inside] (rxn27377)
- Na+ [outside] + Drugs [inside] <=> Na+ [inside] + Drugs [outside] (rxn28618)
- L-Glutamate [outside] + 2 Na+ [outside] <=> L-Glutamate [inside] + 2 Na+ [inside] (rxn29048)
- Na+ [outside] + Melibiose [outside] <=> Na+ [inside] + Melibiose [inside] (rxn29106)
- H+ [outside] + Na+ [outside] <=> H+ [inside] + Na+ [inside] (rxn29253)
- Na+ [outside] + Groups [outside] <=> Na+ [inside] + Groups [inside] (rxn29792)
- Citrate [outside] + Na+ [outside] <=> Citrate [inside] + Na+ [inside] (rxn30467)
- D-Glutamate [outside] + Na+ [outside] <=> D-Glutamate [inside] + Na+ [inside] (rxn30484)
- Oxaloacetate [inside] + H+ [outside] + 2 Na+ [inside] <=> CO2 [inside] + Pyruvate [inside] + 2 Na+ [outside] (rxn30509)
- Na+ [outside] + (S,S)-Tartaric acid [outside] <=> Na+ [inside] + (S,S)-Tartaric acid [inside] (rxn30525)
- Tartrate [outside] + Na+ [outside] <=> Tartrate [inside] + Na+ [inside] (rxn30526)
- 2-Oxoglutarate [inside] + Na+ [inside] <=> 2-Oxoglutarate [outside] + Na+ [outside] (rxn34192)
- L-Aspartate [inside] + Na+ [inside] <=> L-Aspartate [outside] + Na+ [outside] (rxn34357)
- Sulfate [outside] + Na+ [outside] <=> Sulfate [inside] + Na+ [inside] (rxn34447)
- Urea [outside] + Na+ [outside] <=> Urea [inside] + Na+ [inside] (rxn34450)
- L-Asparagine [inside] + Na+ [inside] <=> L-Asparagine [outside] + Na+ [outside] (rxn34491)
- NADH [inside] + H+ [inside] + Na+ [inside] + Ubiquinone-8 [inside] => NAD [inside] + Na+ [outside] + Ubiquinol-8 [inside] (rxn37569, EC 1.6.5.8)
- NADH [inside] + H+ [inside] + Na+ [inside] + Ubiquinone-9 [inside] => NAD [inside] + Na+ [outside] + ubiquinol(9) [inside] (rxn37570, EC 1.6.5.8)
- NADH [inside] + H+ [inside] + Na+ [inside] + Ubidecarenone [inside] => NAD [inside] + Na+ [outside] + ubiquinol(10) [inside] (rxn37571, EC 1.6.5.8)
- Na+ [outside] + Methyl beta-D-galactoside [outside] <=> Na+ [inside] + Methyl beta-D-galactoside [inside] (rxn42571)
- Oxaloacetate [inside] + H+ [inside] + 2 Na+ [inside] <=> CO2 [inside] + Pyruvate [inside] + 2 Na+ [outside] (rxn43341, EC 7.2.4.2)
- Na+ [outside] + Tetraphenylphosphonium [inside] <=> Na+ [inside] + Tetraphenylphosphonium [outside] (rxn44031)
- Na+ [outside] + TeO2 [outside] <=> Na+ [inside] + TeO2 [inside] (rxn44390)
- NAD [inside] + H+ [inside] + Na+ [inside] + 2 Reduced-ferredoxins [inside] <=> NADH [inside] + Na+ [outside] + 2 Oxidized-ferredoxins [inside] (rxn45615, EC 7.2.1.2)
- Na+ [outside] + Deoxycholate [inside] <=> Na+ [inside] + Deoxycholate [outside] (rxn46380)
- H+ [inside] + Malonate [inside] + Na+ [inside] <=> CO2 [inside] + Acetate [inside] + Na+ [outside] (rxn46442, EC 7.2.4.d)
- Na+ [outside] + Norfloxacin [inside] <=> Na+ [inside] + Norfloxacin [outside] (rxn46506)
- H+ [outside] + D-methylmalonyl-CoA [inside] + Na+ [inside] <=> CO2 [inside] + Propionyl-CoA [inside] + Na+ [outside] (rxn49408)
- H+ [inside] + Na+ [inside] + Glutaconyl-1-CoA [inside] <=> CO2 [inside] + Crotonyl-CoA [inside] + Na+ [outside] (rxn49583)
- NADH [inside] + H+ [inside] + Na+ [inside] + a ubiquinone [inside] <=> NAD [inside] + Na+ [outside] + a ubiquinol [inside] (rxn50905)
- H+ [inside] + Na+ [inside] + N(6)-carboxybiotinyl-L-lysyl-[protein] [inside] <=> CO2 [inside] + Na+ [outside] + N(6)-biotinyl-L-lysyl-[protein] [inside] (rxn51709)
- Na+ [inside] + 1-Oleoylglycerophosphocholine [inside] <=> Na+ [outside] + 1-Oleoylglycerophosphocholine [outside] (rxn51810)
- Na+ [inside] + 1-(4Z,7Z,10Z,13Z,16Z,19Z-docosahexaenoyl)-sn-glycero-3-phosphocholine [inside] <=> Na+ [outside] + 1-(4Z,7Z,10Z,13Z,16Z,19Z-docosahexaenoyl)-sn-glycero-3-phosphocholine [outside] (rxn51811)
- Na+ [inside] + 1-Palmitoylglycerophosphocholine [inside] <=> Na+ [outside] + 1-Palmitoylglycerophosphocholine [outside] (rxn51812)
- Na+ [inside] + a 1-acyl-sn-glycero-3-phosphoethanolamine [inside] <=> Na+ [outside] + a 1-acyl-sn-glycero-3-phosphoethanolamine [outside] (rxn51813)
- Na+ [inside] + a 1-acyl-sn-glycero-3-phosphocholine [inside] <=> Na+ [outside] + a 1-acyl-sn-glycero-3-phosphocholine [outside] (rxn51904)
- NAD [inside] + H+ [inside] + Na+ [inside] + 2 reduced [2Fe-2S]-[ferredoxin] [inside] <=> NADH [inside] + Na+ [outside] + 2 oxidized [2Fe-2S]-[ferredoxin] [inside] (rxn52351)
- Cl- [outside] + Serotonin [outside] + Na+ [outside] <=> Cl- [inside] + Serotonin [inside] + Na+ [inside] (rxn53097)
- 2 Na+ [inside] + CoM [inside] + 5-Methyl-H4MPT [inside] <=> H4MPT [inside] + 2 Na+ [outside] + Methyl CoM [inside] (rxn53511)
- H2O [inside] + PPi [inside] + Na+ [inside] <=> 2 Phosphate [inside] + H+ [inside] + Na+ [outside] (rxn54366)
- H2O [inside] + ATP [inside] + 4 Na+ [inside] <=> ADP [inside] + Phosphate [inside] + H+ [inside] + 4 Na+ [outside] (rxn54419)
- Na+ [outside] + Isethionate [outside] <=> Na+ [inside] + Isethionate [inside] (rxn55720)
- Citrate [outside] + 4 Na+ [outside] <=> Citrate [inside] + 4 Na+ [inside] (rxn55918)
- Mg [inside] + 2 Na+ [outside] <=> Mg [outside] + 2 Na+ [inside] (rxn56125)
- 2 Na+ [inside] + tetrahydroxoborate [inside] <=> 2 Na+ [outside] + tetrahydroxoborate [outside] (rxn56174)
- L-Cysteine [inside] + Na+ [inside] <=> L-Cysteine [outside] + Na+ [outside] (rxn56491)
- L-Methionine [inside] + Na+ [inside] <=> L-Methionine [outside] + Na+ [outside] (rxn56492)
- L-Phenylalanine [inside] + Na+ [inside] <=> L-Phenylalanine [outside] + Na+ [outside] (rxn56493)
- L-Tyrosine [inside] + Na+ [inside] <=> L-Tyrosine [outside] + Na+ [outside] (rxn56494)
- L-Tryptophan [inside] + Na+ [inside] <=> L-Tryptophan [outside] + Na+ [outside] (rxn56495)
- L-Cystine [inside] + Na+ [inside] <=> L-Cystine [outside] + Na+ [outside] (rxn56496)
- D-Serine [inside] + Na+ [inside] <=> D-Serine [outside] + Na+ [outside] (rxn56497)
- L-Ascorbate [outside] + 2 Na+ [outside] <=> L-Ascorbate [inside] + 2 Na+ [inside] (rxn56807)
- Thymidine [outside] + 2 Na+ [outside] <=> Thymidine [inside] + 2 Na+ [inside] (rxn56808)
- Cytidine [outside] + 2 Na+ [outside] <=> Cytidine [inside] + 2 Na+ [inside] (rxn56809)
- Uridine [outside] + 2 Na+ [outside] <=> Uridine [inside] + 2 Na+ [inside] (rxn56810)
- Adenosine [outside] + 2 Na+ [outside] <=> Adenosine [inside] + 2 Na+ [inside] (rxn56811)
- Guanosine [outside] + 2 Na+ [outside] <=> Guanosine [inside] + 2 Na+ [inside] (rxn56812)
- Inosine [outside] + 2 Na+ [outside] <=> Inosine [inside] + 2 Na+ [inside] (rxn56813)
- Adenosine [outside] + Na+ [outside] <=> Adenosine [inside] + Na+ [inside] (rxn56815)
- Inosine [outside] + Na+ [outside] <=> Inosine [inside] + Na+ [inside] (rxn56816)
- Guanosine [outside] + Na+ [outside] <=> Guanosine [inside] + Na+ [inside] (rxn56817)
- Ca2+ [inside] + 3 Na+ [outside] <=> Ca2+ [outside] + 3 Na+ [inside] (rxn56822)
- Ca2+ [outside] + K+ [outside] + 4 Na+ [inside] <=> Ca2+ [inside] + K+ [inside] + 4 Na+ [outside] (rxn56825)
- Na+ [inside] + 4-hydroxy-L-proline [inside] <=> Na+ [outside] + 4-hydroxy-L-proline [outside] (rxn56836)
- D-Glucose [outside] + 2 Na+ [outside] <=> D-Glucose [inside] + 2 Na+ [inside] (rxn56933)
- Galactose [outside] + 2 Na+ [outside] <=> Galactose [inside] + 2 Na+ [inside] (rxn56934)
- D-Glucose [outside] + Na+ [outside] <=> D-Glucose [inside] + Na+ [inside] (rxn56949)
- Cl- [outside] + GABA [outside] + 2 Na+ [outside] <=> Cl- [inside] + GABA [inside] + 2 Na+ [inside] (rxn56975)
- Glycine [outside] + Cl- [outside] + 2 Na+ [outside] <=> Glycine [inside] + Cl- [inside] + 2 Na+ [inside] (rxn56976)
- Glycine [outside] + Cl- [outside] + 3 Na+ [outside] <=> Glycine [inside] + Cl- [inside] + 3 Na+ [inside] (rxn56977)
- L-Glutamate [outside] + H+ [outside] + K+ [inside] + 3 Na+ [outside] <=> L-Glutamate [inside] + H+ [inside] + K+ [outside] + 3 Na+ [inside] (rxn56978)
- Cl- [outside] + GABA [outside] + 3 Na+ [outside] <=> Cl- [inside] + GABA [inside] + 3 Na+ [inside] (rxn56981)
- Cl- [outside] + BET [outside] + 2 Na+ [outside] <=> Cl- [inside] + BET [inside] + 2 Na+ [inside] (rxn56982)
- L-Arginine [inside] + L-Leucine [outside] + Na+ [outside] <=> L-Arginine [outside] + L-Leucine [inside] + Na+ [inside] (rxn57000)
- L-Arginine [inside] + L-Glutamine [outside] + Na+ [outside] <=> L-Arginine [outside] + L-Glutamine [inside] + Na+ [inside] (rxn57001)
- L-Arginine [inside] + L-Histidine [outside] + Na+ [outside] <=> L-Arginine [outside] + L-Histidine [inside] + Na+ [inside] (rxn57002)
- L-Arginine [inside] + L-Methionine [outside] + Na+ [outside] <=> L-Arginine [outside] + L-Methionine [inside] + Na+ [inside] (rxn57003)
- L-Arginine [inside] + L-Cysteine [outside] + Na+ [outside] <=> L-Arginine [outside] + L-Cysteine [inside] + Na+ [inside] (rxn57004)
- Na+ [outside] + MANNOSE [outside] <=> Na+ [inside] + MANNOSE [inside] (rxn58477)
- K+ [outside] + Na+ [outside] <=> K+ [inside] + Na+ [inside] (rxn58497)
- Succinate [outside] + Na+ [outside] <=> Succinate [inside] + Na+ [inside] (rxn58572)
- NADH [inside] + H+ [inside] + Na+ [inside] + Menaquinones [inside] <=> NAD [inside] + Na+ [outside] + Menaquinols [inside] (rxn58589)
- Na+ [outside] + Arsenate [outside] <=> Na+ [inside] + Arsenate [inside] (rxn58603)
- Na+ [outside] + a drug [inside] <=> Na+ [inside] + a drug [outside] (rxn58620)
- Na+ [outside] + Glutamates [outside] <=> Na+ [inside] + Glutamates [inside] (rxn58692)
- NADH [inside] + H+ [inside] + 2 Na+ [inside] + Ubiquinones [inside] <=> NAD [inside] + 2 Na+ [outside] + Ubiquinols [inside] (rxn58772)
- Na+ [outside] + D-Glucose [outside] <=> Na+ [inside] + D-Glucose [inside] (rxn58789)
- NAD [inside] + H+ [inside] + 2 Na+ [inside] + 2 Reduced-ferredoxins [inside] <=> NADH [inside] + 2 Na+ [outside] + 2 Oxidized-ferredoxins [inside] (rxn59252)
- H4MPT [inside] + 2 Na+ [outside] => 2 Na+ [inside] + CoM [inside] + 5-Methyl-H4MPT [inside] (rxn59322)
- 2 Na+ [inside] <=> 2 Na+ [outside] (rxn59323)
- Na+ [outside] + precolibactin 1491 [inside] <=> Na+ [inside] + precolibactin 1491 [outside] (rxn59335)
Consumed in:
- Na+ + PD00474 <=> MONOMER0-46 (rxn28629)